TBX19 (T-box 19)
Signalling relations curated in SPIKE. Organism: Homo sapiens.

- Upstream: MIR122 inhibits (-) TBX19. Luciferase activity assay [Tsai 2009, PMID 19296470]